Category: unknown membrane
Organism: Homo sapiens
Source: Ramilowski location, location

Members (4):
FASLG, MAP1LC3A, SEPTIN4, SHC4